TMEM63;Unknown_function
Organism: Homo sapiens
Source: Surfaceome, subclasses

Members (3):
TMEM63A, TMEM63B, TMEM63C